Eplerenone
Rattus norvegicus, Comparative Toxicogenomics Database, MeSH D000077545

Eplerenone results in decreased expression of mRNA:
- Col4a1, Serpine1, Tgfb1 (PMID 18682491)
- Cyba, Ncf1 (PMID 17324946)
- Nos3 (PMID 20571278)

Eplerenone results in decreased expression of protein:
- Col4a1, Serpine1, Tgfb1 (PMID 18682491)
- Ncf1 (PMID 17324946)
- Nos3 (PMID 20571278)

Eplerenone results in increased expression of protein:
- Cat, Sod1, Sod2 (PMID 17324946)

Eplerenone results in increased activity of protein:
- Nos3 (PMID 15974890)

Eplerenone results in increased expression of mRNA:
- Nos3 (PMID 15974890)

Eplerenone results in decreased secretion of protein:
- Tgfbi (PMID 18682491)

Interactions in context:
- Eplerenone inhibits the reaction [[Aldosterone co-treated with Sodium Chloride, Dietary] results in increased expression of CD80 mRNA] (PMID 27773435)
- Eplerenone inhibits the reaction [[Aldosterone co-treated with Sodium Chloride, Dietary] results in increased expression of COL1A1 mRNA] (PMID 27773435)
- Eplerenone inhibits the reaction [[Aldosterone co-treated with Sodium Chloride, Dietary] results in increased expression of COL3A1 mRNA] (PMID 27773435)
- [Eplerenone co-treated with Enalapril] inhibits the reaction [Aldosterone promotes the reaction [Glucose results in increased expression of COL4A1 mRNA]] (PMID 18682491)
- [Eplerenone co-treated with Enalapril] results in decreased expression of COL4A1 mRNA (PMID 18682491)
- [Eplerenone co-treated with Enalapril] results in decreased expression of COL4A1 protein (PMID 18682491)
- Eplerenone inhibits the reaction [Aldosterone promotes the reaction [Glucose results in increased expression of COL4A1 mRNA]] (PMID 18682491)
- [trandolapril co-treated with Eplerenone] results in decreased expression of CYBA mRNA (PMID 17324946)
- [trandolapril co-treated with Eplerenone] results in decreased expression of FN1 protein (PMID 17324946)
- Eplerenone inhibits the reaction [Aldosterone results in increased expression of IL18 mRNA] (PMID 18660453)
- [trandolapril co-treated with Eplerenone] results in decreased expression of NCF1 mRNA (PMID 17324946)
- [trandolapril co-treated with Eplerenone] results in decreased expression of NCF1 protein (PMID 17324946)
- [Enalapril co-treated with Eplerenone] results in decreased expression of NOS3 mRNA (PMID 20571278)
- Eplerenone binds to and results in decreased activity of NR3C2 protein (PMID 15974890)
- [Eplerenone co-treated with Enalapril] inhibits the reaction [[Aldosterone co-treated with Glucose] results in increased expression of SERPINE1 mRNA] (PMID 18682491)
- [Eplerenone co-treated with Enalapril] inhibits the reaction [[Aldosterone co-treated with Glucose] results in increased expression of SERPINE1 protein] (PMID 18682491)
- [Eplerenone co-treated with Enalapril] results in decreased expression of SERPINE1 mRNA (PMID 18682491)
- [Eplerenone co-treated with Enalapril] results in decreased expression of SERPINE1 protein (PMID 18682491)
- Eplerenone inhibits the reaction [[Aldosterone co-treated with Glucose] results in increased expression of SERPINE1 mRNA] (PMID 18682491)
- Eplerenone inhibits the reaction [[Aldosterone co-treated with Glucose] results in increased expression of SERPINE1 protein] (PMID 18682491)
- Eplerenone inhibits the reaction [Aldosterone results in increased expression of SLC9A1 mRNA] (PMID 16373419)
- [Eplerenone co-treated with Enalapril] inhibits the reaction [[Aldosterone co-treated with Glucose] results in increased secretion of TGFB1 protein] (PMID 18682491)
- [Eplerenone co-treated with Enalapril] inhibits the reaction [Aldosterone promotes the reaction [Glucose results in increased expression of TGFB1 mRNA]] (PMID 18682491)
- [Eplerenone co-treated with Enalapril] results in decreased expression of TGFB1 mRNA (PMID 18682491)
- [Eplerenone co-treated with Enalapril] results in decreased expression of TGFB1 protein (PMID 18682491)
- Eplerenone inhibits the reaction [[Aldosterone co-treated with Glucose] results in increased secretion of TGFB1 protein] (PMID 18682491)
- Eplerenone inhibits the reaction [[Aldosterone co-treated with Sodium Chloride, Dietary] results in increased expression of TGFB1 mRNA] (PMID 27773435)
- Eplerenone inhibits the reaction [Aldosterone promotes the reaction [Glucose results in increased expression of TGFB1 mRNA]] (PMID 18682491)
- [Eplerenone co-treated with Enalapril] results in decreased secretion of TGFBI protein (PMID 18682491)
- Eplerenone inhibits the reaction [[Aldosterone co-treated with Sodium Chloride, Dietary] results in increased expression of TNF mRNA] (PMID 27773435)

Effects on cell and tissue processes:
- Eplerenone inhibits the reaction [[Aldosterone co-treated with Sodium Chloride, Dietary] affects regulation of blood pressure], in Cardiovascular System (PMID 27773435)
- Eplerenone results in decreased regulation of blood pressure, in Cardiovascular System (PMID 16636193)
